SMX3 (SGD:S000006386)
Organism: Saccharomyces cerevisiae S288C
Type: Gene Ontology causal activity model

Annotated activities:
- SMX3 acts in mRNA splicing, via spliceosome [curator inference: GO_REF:0000036]
- SMX3 has poly(U) RNA binding [direct assay: PMID 12618433]
- SMX3 has splicing factor binding; input SME1 [physical interaction: PMID 9528767]
Other statements:
- SMX3 (part of U1 snRNP) [direct assay: PMID 9630245]
- SMX3 (part of U2 snRNP) [direct assay: PMID 9012791]
- SMX3 (part of U4/U6 x U5 tri-snRNP complex) [direct assay: PMID 10377396]
- SMX3 (part of U5 snRNP) [direct assay: PMID 11720285]